Automatic matches of the figure's words to Homo sapiens gene names (unchecked): PLCB3, LHB, GNRH1, ARAF, MAPK3, PRKD3, PLCB4, MAP2K1, EGR1, MAPK1, PLCB2, PLCB1, PRKCE, PRKCH, MAP2K2, PRKCQ, PRKCZ, PRKCD, RAF1, PRKCB, PRKCA, PRKCI, PRKCG, BRAF

Caption: Model for GnRH receptor (GnRHR) signaling within the pituitary gonadotrope that leads to LH biosynthesis. The GnRHR resides within discrete plasma membrane compartments (membrane rafts) characterized by increased presence of cholesterol (green within membrane) and sphingolipids (orange within membranes). Activation of the ERK signaling pathway occurs within the membrane rafts facilitated by local influx of extracellular calcium through voltage dependent calcium channels (VGCC).
Paper: GnRH signaling, the gonadotrope and endocrine control of fertility. Stuart P. Bliss, et al. Front Neuroendocrinol. ;31(3):322-340. PMC2923852, F1
Pathway figure: GnRH receptor (GnRHR) signaling within the pituitary gonadotrope that leads to LH biosynthesis
